OptFlux repository model iJP962: Transport
Organism: an organism that the file does not name
125 reactions and 249 genes.
The model file names no subsystems; reactions are grouped by the subsystem or pathway that their identifiers have in BiGG, VMH, KEGG or MetaCyc, so a group may be only a fragment of its pathway.

1. probable AGCS sodium/alanine/glycine symporter
   L-Alanine [extra_organism] + Sodium [extra_organism] <=> Sodium [cytosol] + L-Alanine [cytosol]
   Genes: PP0496 or PP1748

2. ALAt2r
   L-Alanine [extra_organism] + H+ [extra_organism] <=> H+ [cytosol] + L-Alanine [cytosol]
   Genes: PP4840

3. urea reversible transport via proton symport (2 H+)
   2 H+ [extra_organism] + Urea [extra_organism] <=> Urea [cytosol] + 2 H+ [cytosol]
   Genes: PP4302

4. XANt2
   H+ [extra_organism] + Xanthine [extra_organism] <=> Xanthine [cytosol] + H+ [cytosol]
   Genes: PP0745 or PP4643 or PP4290 or PP3992 or PP4653

5. L-tyrosine reversible transport via proton symport
   L-Tyrosine [extra_organism] + H+ [extra_organism] <=> H+ [cytosol] + L-Tyrosine [cytosol]
   Genes: (PP0927) or (PP4495)

6. PYRt2r
   Pyruvate [extra_organism] + H+ [extra_organism] <=> Pyruvate [cytosol] + H+ [cytosol]

7. ACt2r
   H+ [extra_organism] + Acetate [extra_organism] <=> Acetate [cytosol] + H+ [cytosol]

8. AKGt2r
   2-Oxoglutarate [extra_organism] + H+ [extra_organism] <=> H+ [cytosol] + 2-Oxoglutarate [cytosol]
   Genes: PP1400 or PP4461 or PP1378

9. GLUt2r
   L-Glutamate [extra_organism] + H+ [extra_organism] <=> H+ [cytosol] + L-Glutamate [cytosol]
   Genes: PP0137

10. PTRCt2r
   Putrescine [extra_organism] + H+ [extra_organism] <=> H+ [cytosol] + Putrescine [cytosol]
   Genes: (PP2586) or (PP1229) or (PP2802)

11. Butanediol transport in/out via proton symport
   (R,R)-Butane-2,3-diol [extra_organism] + H+ [extra_organism] <=> (R,R)-Butane-2,3-diol [cytosol] + H+ [cytosol]

12. sodium proton antiporter (H:NA is 1:1)
   Sodium [cytosol] + H+ [extra_organism] <=> Sodium [extra_organism] + H+ [cytosol]
   Genes: PP1587 or PP4974 or PP5066

13. probable AGCS sodium/alanine/glycine symporter
   Sodium [extra_organism] + Glycine [extra_organism] <=> Sodium [cytosol] + Glycine [cytosol]
   Genes: PP0496 or PP1748

14. glycine reversible transport via proton symport
   Glycine [extra_organism] + H+ [extra_organism] <=> H+ [cytosol] + Glycine [cytosol]
   Genes: PP4840

15. fatty-acid--CoA ligase (n-C14:0) transport
   Myristic acid [extra_organism] + ATP [cytosol] + CoA [cytosol] <=> Pyrophosphate [cytosol] + AMP [cytosol] + Tetradecanoyl-CoA [cytosol]
   Genes: PP1689 and (PP4549 or PP4550)

16. ATP synthase (four protons for one ATP)
   Orthophosphate [cytosol] + 4 H+ [extra_organism] + ADP [cytosol] <=> ATP [cytosol] + 3 H+ [cytosol] + H2O [cytosol]
   Genes: PP5412 and PP5413 and PP5414 and PP5415 and PP5416 and PP5417 and PP5418 and PP5419

17. citrate transport in/out via proton symport
   H+ [extra_organism] + Citrate [extra_organism] <=> Citrate [cytosol] + H+ [cytosol]
   Genes: PP2703

18. CO2 transporter via diffusion
   CO2 [extra_organism] <=> CO2 [cytosol]

19. phosphate reversible transport via symport
   Orthophosphate [extra_organism] + H+ [extra_organism] <=> Orthophosphate [cytosol] + H+ [cytosol]
   Genes: (PP1373) or (PP4103)

20. 4-Hydroxybenzoate transport
   H+ [extra_organism] + 4-Hydroxybenzoate [extra_organism] <=> H+ [cytosol] + 4-Hydroxybenzoate [cytosol]
   Genes: PP1376

21. URAt2r
   Uracil [extra_organism] + H+ [extra_organism] <=> Uracil [cytosol] + H+ [cytosol]
   Genes: PP0745 or PP4643 or PP4290 or PP3992 or PP4653

22. NH3t
   NH4+ [extra_organism] <=> NH4+ [cytosol]
   Genes: PP2106 or PP5233

23. glycerol transport via channel
   Glycerol [cytosol] <=> Glycerol [extra_organism]
   Genes: PP1076

24. fumarate transport in/out via proton symport
   Fumarate [extra_organism] + H+ [extra_organism] <=> H+ [cytosol] + Fumarate [cytosol]
   Genes: PP2255 or PP1188

25. ethanol transport in/out via diffusion
   Ethanol [extra_organism] <=> Ethanol [cytosol]

26. ASPt2
   L-Aspartate [extra_organism] + H+ [extra_organism] <=> H+ [cytosol] + L-Aspartate [cytosol]
   Genes: PP0137 or (PP1168 and (PP1167 or PP2056) and PP1169)

27. D-glucarate transport via proton symport, reversible
   D-Glucarate [extra_organism] + H+ [extra_organism] <=> D-Glucarate [cytosol] + H+ [cytosol]
   Genes: PP3600

28. GALCTNt2r
   H+ [extra_organism] + D-Galactonate [extra_organism] <=> H+ [cytosol] + D-Galactonate [cytosol]
   Genes: PP3600

29. D-alanine transport via proton symport
   H+ [extra_organism] + D-Alanine [extra_organism] <=> D-Alanine [cytosol] + H+ [cytosol]
   Genes: PP1059 or PP5031

30. Benzoate transport in via proton symport
   H+ [extra_organism] + Benzoate [extra_organism] <=> H+ [cytosol] + Benzoate [cytosol]
   Genes: PP3165

31. allantoin transport in via proton symport
   H+ [extra_organism] + Allantoin [extra_organism] <=> Allantoin [cytosol] + H+ [cytosol]
   Genes: PP3187

32. deoxyadenosine transport
   5'-Deoxyadenosine [cytosol] <=> 5'-Deoxyadenosine [extra_organism]

33. CHLt2r
   H+ [extra_organism] + Choline [extra_organism] <=> Choline [cytosol] + H+ [cytosol]
   Genes: PP2692 or PP3628 or PP5374 or PP0229 or PP3957 or PP5061

34. Glycoaldehydye reversible transport
   Glycolaldehyde [extra_organism] <=> Glycolaldehyde [cytosol]

35. O2t
   Oxygen [extra_organism] <=> Oxygen [cytosol]

36. L-tryptophan reversible transport via proton symport
   L-Tryptophan [extra_organism] + H+ [extra_organism] <=> L-Tryptophan [cytosol] + H+ [cytosol]
   Genes: (PP0927) or (PP4495)

37. H2O transport via diffusion
   H2O [extra_organism] <=> H2O [cytosol]

38. PHEt2r
   L-Phenylalanine [extra_organism] + H+ [extra_organism] <=> L-Phenylalanine [cytosol] + H+ [cytosol]
   Genes: (PP0927) or (PP4495)

39. ABUTt2
   4-Aminobutanoate [extra_organism] + H+ [extra_organism] <=> 4-Aminobutanoate [cytosol] + H+ [cytosol]
   Genes: PP2543 or PP2911 or PP4106 or PP0284 or PP4407

40. nitrogen transport diffusion
   Nitrogen [cytosol] <=> Nitrogen [extra_organism]

41. SERt2r
   H+ [extra_organism] + L-Serine [extra_organism] <=> L-Serine [cytosol] + H+ [cytosol]
   Genes: PP3589

42. proline betaine transport in via ABC system
   ATP [cytosol] + proline betaine [extra_organism] + H2O [cytosol] => proline betaine [cytosol] + Orthophosphate [cytosol] + H+ [cytosol] + ADP [cytosol]
   Genes: ((PP2774 or PP0294) and (PP3559 or PP0295 or PP2774) and (PP3558 or PP2775 or PP0296 or PP0304 or PP1741 or PP0076)) or (PP0868 and (PP0869 or PP0871) and PP0870)

43. magnesium transport via ABC system irreversible
   Magnesium [extra_organism] + ATP [cytosol] + H2O [cytosol] => Orthophosphate [cytosol] + H+ [cytosol] + ADP [cytosol] + Magnesium [cytosol]
   Genes: PP2645

44. citrate transport in via Mg complex
   Magnesium [extra_organism] + H+ [extra_organism] + Citrate [extra_organism] => Citrate [cytosol] + H+ [cytosol] + Magnesium [cytosol]
   Genes: PP0147

45. nitrate transport in via proton symport
   Nitrate [extra_organism] + H+ [extra_organism] => Nitrate [cytosol] + H+ [cytosol]
   Genes: PP2092

46. THRabc
   L-Threonine [extra_organism] + ATP [cytosol] + H2O [cytosol] => Orthophosphate [cytosol] + H+ [cytosol] + ADP [cytosol] + L-Threonine [cytosol]
   Genes: PP1137 and PP1138 and PP1139 and PP1140 and PP1141

47. Pseudomonas Common O polysaccharide transport by ABC system
   ATP [cytosol] + Pseudomonas Common O Polysaccharide [cytosol] + H2O [cytosol] => Pseudomonas Common O Polysaccharide [extra_organism] + Orthophosphate [cytosol] + H+ [cytosol] + ADP [cytosol]
   Genes: PP1779 and PP1778

48. glutarate transport via h+ symport
   Glutarate [extra_organism] + H+ [extra_organism] => H+ [cytosol] + Glutarate [cytosol]

49. nickel transport via ABC system
   Nickel [extra_organism] + ATP [cytosol] + H2O [cytosol] => Orthophosphate [cytosol] + H+ [cytosol] + ADP [cytosol] + Nickel [cytosol]
   Genes: PP4150 and PP4149 and PP4148 and PP4147

50. NO2t2r
   H+ [extra_organism] + Nitrite [extra_organism] => H+ [cytosol] + Nitrite [cytosol]
   Genes: PP2092

51. ILEt2r
   L-Isoleucine [extra_organism] + H+ [extra_organism] => L-Isoleucine [cytosol] + H+ [cytosol]
   Genes: PP4184

52. ILEabc
   L-Isoleucine [extra_organism] + ATP [cytosol] + H2O [cytosol] => L-Isoleucine [cytosol] + Orthophosphate [cytosol] + H+ [cytosol] + ADP [cytosol]
   Genes: (PP1137 or PP1138 or PP4844 or PP4845 or PP4863 or PP4864) and (PP1139 or PP1140 or PP4842 or PP4843 or PP4865 or PP4866) and (PP1141 or PP4867)

53. L-methionine transport via ABC system
   L-Methionine [extra_organism] + ATP [cytosol] + H2O [cytosol] => Orthophosphate [cytosol] + H+ [cytosol] + L-Methionine [cytosol] + ADP [cytosol]

54. GAM ppu-recon
   1038000 ATP [cytosol] + 10000 Biomass [cytosol] + 1038000 H2O [cytosol] => 10000 Biomass [extra_organism] + 1038000 Orthophosphate [cytosol] + 1038000 H+ [cytosol] + 1038000 ADP [cytosol]

55. CYTBO3
   Oxygen [cytosol] + 5 H+ [cytosol] + 2 Ubiquinol-8 [cytosol] => 2 Ubiquinone-8 [cytosol] + 5 H+ [extra_organism] + 2 H2O [cytosol]
   Genes: PP0812 and PP0813 and PP0814 and PP0815 and PP0816

56. Thiamine transport in via proton symport
   Thiamin [extra_organism] + H+ [extra_organism] => H+ [cytosol] + Thiamin [cytosol]
   Genes: PP3187 or PP4035 or PP4309 or PP0709 or PP3655

57. Na+/glutamate symport
   Sodium [extra_organism] + L-Glutamate [extra_organism] => Sodium [cytosol] + L-Glutamate [cytosol]
   Genes: PP0996

58. L-LACt2r
   (S)-Lactate [extra_organism] + H+ [extra_organism] => H+ [cytosol] + (S)-Lactate [cytosol]
   Genes: PP4735

59. Malate transport via proton symport (2 H)
   2 H+ [extra_organism] + (S)-Malate [extra_organism] => 2 H+ [cytosol] + (S)-Malate [cytosol]
   Genes: PP1169 and PP1168 and (PP1167 or PP2056)

60. cobalt transport out via antiport
   Cobalt [cytosol] + H+ [extra_organism] => H+ [cytosol] + Cobalt [extra_organism]
   Genes: PP2410 and PP0044 and PP0045

61. ASPabc
   L-Aspartate [extra_organism] + ATP [cytosol] + H2O [cytosol] => Orthophosphate [cytosol] + H+ [cytosol] + ADP [cytosol] + L-Aspartate [cytosol]
   Genes: PP1071 and PP1069 and PP1070 and PP1068

62. L-lysine transport via ABC system
   L-Lysine [extra_organism] + ATP [cytosol] + H2O [cytosol] => Orthophosphate [cytosol] + L-Lysine [cytosol] + H+ [cytosol] + ADP [cytosol]
   Genes: PP4493 and (PP4484 or PP4486) and PP4486

63. L-histidine transport via ABC system
   L-Histidine [extra_organism] + ATP [cytosol] + H2O [cytosol] => Orthophosphate [cytosol] + H+ [cytosol] + ADP [cytosol] + L-Histidine [cytosol]
   Genes: PP4486 and (PP4484 or PP4485) and PP4486

64. D-malate transport in via proton symport
   (R)-Malate [extra_organism] + H+ [extra_organism] => H+ [cytosol] + (R)-Malate [cytosol]
   Genes: PP1169 and PP1168 and (PP1167 or PP2056)

65. LEUabc
   ATP [cytosol] + L-Leucine [extra_organism] + H2O [cytosol] => Orthophosphate [cytosol] + H+ [cytosol] + ADP [cytosol] + L-Leucine [cytosol]
   Genes: (PP1137 or PP1138 or PP4844 or PP4845 or PP4863 or PP4864) and (PP1139 or PP1140 or PP4842 or PP4843 or PP4865 or PP4866) and (PP1141 or PP4867)

66. L-asparagine transport via ABC system
   ATP [cytosol] + L-Asparagine [extra_organism] + H2O [cytosol] => Orthophosphate [cytosol] + H+ [cytosol] + ADP [cytosol] + L-Asparagine [cytosol]
   Genes: PP1297

67. L-glutamine transport via ABC system
   L-Glutamine [extra_organism] + ATP [cytosol] + H2O [cytosol] => Orthophosphate [cytosol] + H+ [cytosol] + ADP [cytosol] + L-Glutamine [cytosol]
   Genes: PP5022 and (PP5023 or PP0656 or PP1069) and (PP4486 or PP5024 or PP1071)

68. taurine transport via ABC system
   ATP [cytosol] + Taurine [extra_organism] + H2O [cytosol] => Orthophosphate [cytosol] + H+ [cytosol] + ADP [cytosol] + Taurine [cytosol]
   Genes: PP0233 and PP0232 and PP0231

69. gamma-butyrobetaine transport in via ABC system
   gamma-butyrobetaine [extra_organism] + ATP [cytosol] + H2O [cytosol] => gamma-butyrobetaine [cytosol] + Orthophosphate [cytosol] + H+ [cytosol] + ADP [cytosol]
   Genes: ((PP2774 or PP0294) and (PP3559 or PP0295 or PP2774) and (PP3558 or PP2775 or PP0296 or PP0304 or PP1741 or PP0076)) or (PP0868 and (PP0869 or PP0871) and PP0870)

70. ARGabc
   ATP [cytosol] + L-Arginine [extra_organism] + H2O [cytosol] => L-Arginine [cytosol] + Orthophosphate [cytosol] + H+ [cytosol] + ADP [cytosol]
   Genes: (PP4486 or PP0282) and (PP4485 or PP4484 or PP0281 or PP0280) and (PP4483 or PP0283)

71. arginine/ornithine antiporter
   L-Arginine [extra_organism] + L-Ornithine [cytosol] <=> L-Arginine [cytosol] + L-Ornithine [extra_organism]
   Genes: PP1002

72. ornithine transport via ABC system
   ATP [cytosol] + L-Ornithine [extra_organism] + H2O [cytosol] => Orthophosphate [cytosol] + L-Ornithine [cytosol] + H+ [cytosol] + ADP [cytosol]
   Genes: PP4486 and (PP4485 or PP4484)

73. cytosine transport in via proton symport
   Cytosine [extra_organism] + H+ [extra_organism] => H+ [cytosol] + Cytosine [cytosol]
   Genes: PP0709 or PP3187 or PP3641 or PP3655 or PP4035 or PP4309 or PP4921

74. choline transport via ABC system
   ATP [cytosol] + Choline [extra_organism] + H2O [cytosol] => Choline [cytosol] + Orthophosphate [cytosol] + H+ [cytosol] + ADP [cytosol]
   Genes: ((PP2774 or PP0294) and (PP3559 or PP0295 or PP2774) and (PP3558 or PP2775 or PP0296 or PP0304 or PP1741 or PP0076)) or (PP0868 and (PP0869 or PP0871) and PP0870)

75. Copper export via ATPase
   ATP [cytosol] + Copper [cytosol] + H2O [cytosol] => Orthophosphate [cytosol] + H+ [cytosol] + Copper [extra_organism] + ADP [cytosol]
   Genes: PP0586

76. L-carnitine transport via ABC system
   ATP [cytosol] + L-Carnitine [extra_organism] + H2O [cytosol] => Orthophosphate [cytosol] + H+ [cytosol] + L-Carnitine [cytosol] + ADP [cytosol]
   Genes: ((PP2774 or PP0294) and (PP3559 or PP0295 or PP2774) and (PP3558 or PP2775 or PP0296 or PP0304 or PP1741 or PP0076)) or (PP0868 and (PP0869 or PP0871) and PP0870)

77. Nitrate ABC transport
   ATP [cytosol] + Nitrate [extra_organism] + H2O [cytosol] => Nitrate [cytosol] + Orthophosphate [cytosol] + H+ [cytosol] + ADP [cytosol]
   Genes: (PP0207 or PP3636) and (PP0208 or PP3635) and (PP0209 or PP3637)

78. FDH2
   Formate [cytosol] + Ubiquinone-8 [cytosol] + 3 H+ [cytosol] => 2 H+ [extra_organism] + Ubiquinol-8 [cytosol] + CO2 [cytosol]
   Genes: PP0491 and PP0490 and PP2185

79. D-fructose transport via PEP:Pyr PTS
   Phosphoenolpyruvate [cytosol] + D-Fructose [extra_organism] => D-Fructose 1-phosphate [cytosol] + Pyruvate [cytosol]
   Genes: PP0793 and PP0795

80. Pseudomonas putida LPS export by ABC-system
   ATP [cytosol] + Pseudomonas LPS core precursor 9 + KDO2-lipidA [cytosol] + H2O [cytosol] => Orthophosphate [cytosol] + H+ [cytosol] + Pseudomonas LPS core precursor 9 + KDO2-lipidA [extra_organism] + ADP [cytosol]

81. PQQH2 dehydrogenase (ubiquinone-8 & 3.5 protons)
   2 Ubiquinone-8 [cytosol] + 7 H+ [cytosol] + 2 PQQH2 [cytosol] => 7 H+ [extra_organism] + 2 Ubiquinol-8 [cytosol] + 2 PQQ [cytosol]

82. Alginate production outer membrane protein
   Acetylated Alginate [cytosol] => Acetylated Alginate [extra_organism]
   Genes: PP1284

83. 4-Aminobutyrate transport via ABC system
   ATP [cytosol] + 4-Aminobutanoate [extra_organism] + H2O [cytosol] => 4-Aminobutanoate [cytosol] + Orthophosphate [cytosol] + H+ [cytosol] + ADP [cytosol]
   Genes: (PP1137 or PP1138) and (PP1139 or PP1140) and PP1141

84. PROt4
   L-Proline [extra_organism] + Sodium [extra_organism] => Sodium [cytosol] + L-Proline [cytosol]
   Genes: PP4946

85. cadmium transport out via antiport
   H+ [extra_organism] + Cadmium [cytosol] => H+ [cytosol] + Cadmium [extra_organism]
   Genes: PP2410 and PP0044 and PP0045

86. cyanide insensitive ubiquinone oxidase
   Oxygen [cytosol] + 4 H+ [cytosol] + 2 Ubiquinol-8 [cytosol] => 2 Ubiquinone-8 [cytosol] + 4 H+ [extra_organism] + 2 H2O [cytosol]
   Genes: PP4650 and PP4651

87. Gluconate dehydrogenase (membrane)
   D-Gluconic acid [extra_organism] + NADP+ [cytosol] => 2-Dehydro-D-gluconate [extra_organism] + H+ [cytosol] + NADPH [cytosol]
   Genes: PP3382 and PP3384 and PP3383

88. 2-Dehydro-D-gluconate transport via proton symport
   2-Dehydro-D-gluconate [extra_organism] + H+ [extra_organism] => 2-Dehydro-D-gluconate [cytosol] + H+ [cytosol]
   Genes: PP3377

89. SULabc
   ATP [cytosol] + Sulfate [extra_organism] + H2O [cytosol] => Orthophosphate [cytosol] + H+ [cytosol] + ADP [cytosol] + Sulfate [cytosol]
   Genes: PP5168 and (PP5169 or PP5170) and (PP5171 or PP4305)

90. RIBabc
   ATP [cytosol] + D-Ribose [extra_organism] + H2O [cytosol] => D-Ribose [cytosol] + Orthophosphate [cytosol] + H+ [cytosol] + ADP [cytosol]
   Genes: PP2454 and PP2455 and PP2456

91. Glucose dehydrogenase (membrane)
   D-Glucose [extra_organism] + NADP+ [cytosol] => 1,5-Gluconolactone [extra_organism] + H+ [cytosol] + NADPH [cytosol]
   Genes: PP1444

92. GLYBabc
   Betaine [extra_organism] + ATP [cytosol] + H2O [cytosol] => Betaine [cytosol] + Orthophosphate [cytosol] + H+ [cytosol] + ADP [cytosol]
   Genes: ((PP2774 or PP0294) and (PP3559 or PP0295 or PP2774) and (PP3558 or PP2775 or PP0296 or PP0304 or PP1741 or PP0076)) or (PP0868 and (PP0869 or PP0871) and PP0870)

93. Glucose ABC transport
   ATP [cytosol] + D-Glucose [extra_organism] + H2O [cytosol] => Orthophosphate [cytosol] + H+ [cytosol] + D-Glucose [cytosol] + ADP [cytosol]
   Genes: PP1018 and (PP1017 or PP1016) and PP1015

94. CYSabc
   L-Cysteine [extra_organism] + ATP [cytosol] + H2O [cytosol] => L-Cysteine [cytosol] + Orthophosphate [cytosol] + H+ [cytosol] + ADP [cytosol]
   Genes: PP0226 and PP0227 and PP0225

95. D-gluconate transport via proton symport, reversible
   D-Gluconic acid [extra_organism] + H+ [extra_organism] => H+ [cytosol] + D-Gluconic acid [cytosol]
   Genes: (PP3417) or (PP0652)

96. molybdate transport via ABC system
   Molybdate [extra_organism] + ATP [cytosol] + H2O [cytosol] => Orthophosphate [cytosol] + Molybdate [cytosol] + H+ [cytosol] + ADP [cytosol]
   Genes: PP3830 and PP3829 and PP3828

97. NADH6
   2 Ubiquinone-8 [cytosol] + 9 H+ [cytosol] + 2 NADH [cytosol] => 2 NAD+ [cytosol] + 7 H+ [extra_organism] + 2 Ubiquinol-8 [cytosol]
   Genes: PP4119 and PP4120 and PP4121 and PP4122 and PP4123 and PP4124 and PP4125 and PP4126 and PP4127 and PP4128 and PP4129 and PP4130 and PP4131

98. SPMDabc
   Spermidine [extra_organism] + ATP [cytosol] + H2O [cytosol] => Spermidine [cytosol] + Orthophosphate [cytosol] + H+ [cytosol] + ADP [cytosol]
   Genes: (PP2195 or PP5181 or PP5180 or PP0412) and (PP5177 or PP1482 or PP0414 or PP1723) and (PP5178 or PP0413) and (PP5179 or PP1484 or PP0411 or PP1722)

99. L-leucine reversible transport via proton symport
   H+ [extra_organism] + L-Leucine [extra_organism] => H+ [cytosol] + L-Leucine [cytosol]
   Genes: PP4184

100. phosphate transport via ABC system
   Orthophosphate [extra_organism] + ATP [cytosol] + H2O [cytosol] => 2 Orthophosphate [cytosol] + H+ [cytosol] + ADP [cytosol]
   Genes: PP5326 and PP5327 and PP5328 and PP5329

101. putrescine transport via ABC system
   Putrescine [extra_organism] + ATP [cytosol] + H2O [cytosol] => Orthophosphate [cytosol] + H+ [cytosol] + Putrescine [cytosol] + ADP [cytosol]
   Genes: (PP2195 or PP5181 or PP5180 or PP0412) and (PP5177 or PP1482 or PP0414 or PP1723) and (PP5178 or PP0413) and (PP5179 or PP1484 or PP0411 or PP1722)

102. thiosulfate transport via ABC system
   ATP [cytosol] + Thiosulfate [extra_organism] + H2O [cytosol] => Thiosulfate [cytosol] + Orthophosphate [cytosol] + H+ [cytosol] + ADP [cytosol]
   Genes: PP5168 and (PP5169 or PP5170) and PP5171

103. sodium proton antiporter (H:NA is 1.5)
   2 Sodium [cytosol] + 3 H+ [extra_organism] => 2 Sodium [extra_organism] + 3 H+ [cytosol]
   Genes: PP4031

104. phosphonate transport via ABC system
   Phosphonate [extra_organism] + ATP [cytosol] + H2O [cytosol] => Orthophosphate [cytosol] + H+ [cytosol] + Phosphonate [cytosol] + ADP [cytosol]
   Genes: PP0824 and (PP0826 or PP0827) and PP0825

105. peptide transport in via ABC transport
   ATP [cytosol] + peptide [extra_organism] + H2O [cytosol] => Orthophosphate [cytosol] + H+ [cytosol] + peptide [cytosol] + ADP [cytosol]
   Genes: PP4150 and (PP4149 or PP4148) and PP4147

106. iron (II) transport via ABC system
   Iron [extra_organism] + ATP [cytosol] + H2O [cytosol] => Orthophosphate [cytosol] + H+ [cytosol] + ADP [cytosol] + Iron [cytosol]
   Genes: PP1078 and (PP4881 or PP5196) and (PP4882 or PP5195)

107. manganese transport via ABC system
   Manganese [extra_organism] + ATP [cytosol] + H2O [cytosol] => Manganese [cytosol] + Orthophosphate [cytosol] + H+ [cytosol] + ADP [cytosol]
   Genes: PP3801 and PP3802 and PP3803

108. L-alanine transport via ABC system
   L-Alanine [extra_organism] + ATP [cytosol] + H2O [cytosol] => Orthophosphate [cytosol] + H+ [cytosol] + L-Alanine [cytosol] + ADP [cytosol]
   Genes: PP1137 and PP1138 and PP1139 and PP1140 and PP1141

109. D-glutamate transport in via sodium symport
   Sodium [extra_organism] + D-Glutamate [extra_organism] => Sodium [cytosol] + D-Glutamate [cytosol]
   Genes: PP0996

110. NAt3_2
   Sodium [cytosol] + 2 H+ [extra_organism] => Sodium [extra_organism] + 2 H+ [cytosol]
   Genes: (PP1132) or (PP3958)

111. GLUabc
   ATP [cytosol] + L-Glutamate [extra_organism] + H2O [cytosol] => Orthophosphate [cytosol] + H+ [cytosol] + ADP [cytosol] + L-Glutamate [cytosol]
   Genes: PP1071 and PP1069 and PP1070 and PP1068

112. L-malate transport in via proton symport
   H+ [extra_organism] + (S)-Malate [extra_organism] => H+ [cytosol] + (S)-Malate [cytosol]
   Genes: PP1169 and PP1168 and (PP1167 or PP2056)

113. VALabc
   ATP [cytosol] + L-Valine [extra_organism] + H2O [cytosol] => Orthophosphate [cytosol] + H+ [cytosol] + L-Valine [cytosol] + ADP [cytosol]
   Genes: (PP1137 or PP1138 or PP4844 or PP4845 or PP4863 or PP4864) and (PP1139 or PP1140 or PP4842 or PP4843 or PP4865 or PP4866) and (PP1141 or PP4867)

114. Beta-alanine reversible transport via proton symport
   H+ [extra_organism] + beta-Alanine [extra_organism] => H+ [cytosol] + beta-Alanine [cytosol]

115. L-proline transport via ABC system
   L-Proline [extra_organism] + ATP [cytosol] + H2O [cytosol] => L-Proline [cytosol] + Orthophosphate [cytosol] + H+ [cytosol] + ADP [cytosol]
   Genes: ((PP2774 or PP0294) and (PP3559 or PP0295 or PP2774) and (PP3558 or PP2775 or PP0296 or PP0304 or PP1741 or PP0076)) or (PP0868 and (PP0869 or PP0871) and PP0870)

116. Kt2r
   Potassium [extra_organism] + H+ [extra_organism] <=> Potassium [cytosol] + H+ [cytosol]
   Genes: PP4507 Closed in the default model.

117. Potassium - proton antiport
   Potassium [cytosol] + H+ [extra_organism] <=> Potassium [extra_organism] + H+ [cytosol]
   Genes: PP5246

118. zinc transport in via ABC system
   Zinc [extra_organism] + ATP [cytosol] + H2O [cytosol] => Orthophosphate [cytosol] + H+ [cytosol] + Zinc [cytosol] + ADP [cytosol]
   Genes: PP0120 and PP0118 and PP0117

119. zinc transport out via ABC system
   ATP [cytosol] + Zinc [cytosol] + H2O [cytosol] => Zinc [extra_organism] + Orthophosphate [cytosol] + H+ [cytosol] + ADP [cytosol]
   Genes: PP0120 and PP0118 and PP0117

120. zinc transport out via antiport
   H+ [extra_organism] + Zinc [cytosol] => Zinc [extra_organism] + H+ [cytosol]
   Genes: PP2410 and PP0044 and PP0045

121. cytochrome-c oxidase (H+/e- = 2)
   Oxygen [cytosol] + 8 H+ [cytosol] + 4 Ferrocytochrome c [cytosol] => 4 Ferricytochrome c [cytosol] + 4 H+ [extra_organism] + 2 H2O [cytosol]
   Genes: PP0103 and PP0104 and PP0105 and PP0106 and PP0107 and PP0108 and PP0109 and PP0110

122. cytochrome-c reductase (ubiquinone), 4h+ shuttle
   2 Ferricytochrome c [cytosol] + Ubiquinol-8 [cytosol] => Ubiquinone-8 [cytosol] + 2 H+ [extra_organism] + 2 Ferrocytochrome c [cytosol]
   Genes: PP1317 and PP1318 and PP1319

123. cytochrome oxidase cbb3
   Oxygen [cytosol] + 6 H+ [cytosol] + 4 Ferrocytochrome c [cytosol] => 4 Ferricytochrome c [cytosol] + 2 H+ [extra_organism] + 2 H2O [cytosol]
   Genes: (PP4250 and PP4251 and PP4252 and PP4253) or (PP4255 and PP4256 and PP4257 and PP4258)

124. SUCCt2_2
   Succinate [extra_organism] + 2 H+ [extra_organism] => Succinate [cytosol] + 2 H+ [cytosol]
   Genes: PP1169 and PP1168 and (PP1167 or PP2056)

125. SUCCt2b
   Succinate [cytosol] + H+ [cytosol] => Succinate [extra_organism] + H+ [extra_organism]
   Genes: PP2255 or PP1188